Reaction: H+ + NADPH + 1-Penten-3-one <-> NADP+ + 3-Pentanone (SABIO-RK)

Arabidopsis thaliana: With NAD(+) or NADP(+) as acceptor (EC 1.3.1), AOR (Q9ZUC1). Source: NADPH-dependent reductases involved in the detoxification of reactive carbonyls in plants (PMID 21169366).
  - 1-Penten-3-one + H+ + NADPH => 3-Pentanone + NADP+; rate law Michaelis-Menten; recombinant; pH 7; Km(1-Penten-3-one) 0.00029 ± 3e-05 M, concentration(NADPH) 0.0001 M, kcat/Km(1-Penten-3-one) 1.38e+04 ± 2000 M^-1 s^-1, kcat 4 ± 0.4 s^-1
Cucumis sativus: With NAD(+) or NADP(+) as acceptor (EC 1.3.1), ChlAOR (E2S0A5). Source: NADPH-dependent reductases involved in the detoxification of reactive carbonyls in plants (PMID 21169366).
  - H+ + NADPH + 1-Penten-3-one => NADP+ + 3-Pentanone; tissue leaf; rate law Michaelis-Menten; pH 7; concentration(NADPH) 0.0001 M, Km(1-Penten-3-one) 0.00058 ± 6e-05 M, kcat/Km(1-Penten-3-one) 1.05e+05 ± 1.6e+04 M^-1 s^-1, kcat 61 ± 7.8 s^-1